PPIL1: innate immunity interactions
Curated in InnateDB. Organism: Homo sapiens.

BMI1 interacts with PPIL1 (physical association). coimmunoprecipitation, epithelial cell, prostate gland, PMID 24457600; affinity chromatography technology, PMID 24457600
Phosphorylation of PPIL1 by SRPK1 (phosphorylation reaction; SRPK1 as enzyme, PPIL1 as enzyme target). protein kinase assay, PMID 23602568